Regulated entity: LPAR1
Type: protein
Organism: Homo sapiens
Identifier: Q92633
Protein name: Lysophosphatidic acid receptor 1

Curated causal relations that act on it:
1. lysophosphatidic acid (small molecule) up-regulates the activity of LPAR1 by chemical activation.
  Evidence (PMID 31160049; Homo sapiens, HEK-293A cell; Ligand-GPCR dataset): Here we systematically quantified ligand-induced interactions between 148 GPCRs and all 11 unique G alpha subunit C-termini. For each receptor, we probed chimeric G alpha subunit activation via a transforming growth factor-alpha (TGF alpha) shedding response in HEK293 cells lacking endogenous Gq/11- and G12/13- signaling.   We defined positive coupling if any member of the subfamily scored LogRAi ≥ -1 and negative coupling if all of the members scored LogRAi < -1 (Figure 3A-B). ROC analysis gives AUC = 0.78 (Figure S4A) when considering high-confidence known coupling data and suggested a threshold of LogRAi ≥ -1.0 for defining true couplings.   The score associated to this interaction has a LogRAi ≥ -1.0.
2. lysophosphatidic acids (small molecule) up-regulates LPAR1 by chemical activation.
  Evidence (PMID 22863277; Homo sapiens): Lpa binds to a family of gpcrs known as lpa receptors (lpa1-6) to initiate intracellular signaling. Lpa1 was highly expressed and lpa3 was detectable in hek293a cells compared to other lpa receptors.
  Evidence (PMID 16014605; Homo sapiens): Lpa exerts its downstream signaling by binding to the lpa(1), lpa(2), and lpa(3) (formerly edg-2, -4, and -7) family of seven-transmembrane, segmented, heterotrimeric guanine nucleotide-binding protein (g protein)-coupled receptors.
  Evidence (PMID 8276865; Rattus norvegicus, Rat-1 cell): LPA activates its own G protein-coupled receptor(s) leading to stimulation of phospholipase C and inhibition of adenylate cyclase.
3. 3-[({4-[4-({[1-(2-chlorophenyl)ethoxy]carbonyl}amino)-3-methyl-1,2-oxazol-5-yl]phenyl}methyl)sulfanyl]propanoic acid (chemical) down-regulates LPAR1 by chemical inhibition.
  Evidence (Other; Homo sapiens; Selleck)
4. NME1 (Nucleoside diphosphate kinase A) represses the expression of LPAR1 by transcriptional regulation (indirect).
  Evidence (PMID 17671192; Homo sapiens, MDA-MB-435 cell): To elucidate the molecular mechanism of Nm23-H1 motility suppression, expression microarray analysis of an MDA-MB-435 cancer cell line overexpressing wild-type Nm23-H1 was done and cross-compared with expression profiles from lines expressing the P96S and S120G mutants. Nine genes, MET, PTN, SMO, FZD1, L1CAM, MMP2, NETO2, CTGF, and EDG2, were down-regulated by wild-type but not by mutant Nm23-H1 expression.